CAMK2G: innate immunity interactions
Curated in InnateDB. Organism: Homo sapiens.

SQSTM1 physically interacts with CAMK2G (physical interaction). pull down, epithelial cell, kidney cell line, PMID 14702098